Proposed Model for BTH/SA Signaling Pathway in Rice.In Arabidopsis, most BTH-responsive genes are regulated downstream of NPR1, and this regulation is mediated by several WRKY TFs acting downstream of NPR1
Rice WRKY45 Plays a Crucial Role in Benzothiadiazole-Inducible Blast Resistance. Masaki Shimono, et al. Plant Cell. 2007 Jun;19(6):2064-2076. PMC1955718, F8

Proposed Model for BTH/SA Signaling Pathway in Rice.In Arabidopsis, most BTH-responsive genes are regulated downstream of NPR1, and this regulation is mediated by several WRKY TFs acting downstream of NPR1. In rice, WRKY45 and NH1 constitute apparently independent signaling pathways. GST and cytochrome P450 genes are regulated by WRKY45 but not by NH1. PR-1a and PR-1b are dependent on NH1 and are conditionally dependent also on WRKY45. Posttranslational signal flow from WRKY45 to NH1 (dashed arrow) would account for the dependence of these genes on both NH1 and WRKY45. The lipoxygenase gene does not appear to depend on either NH1 or WRKY45, so it might be regulated by another regulator. An environmental factor acts downstream of WRKY45 transcription and might also act on the NH1-dependent pathway (gray arrows).

Possible Homo sapiens genes, matched automatically to the figure's text: NPR1
